SOX2 (SRY-box transcription factor 2)
Homo sapiens, TRRUST v2

Content: regulatory links found by sentence-based text mining and checked by hand

Activated targets (11):
- ABCC3 (ATP binding cassette subfamily C member 3): PMID 21531766
- ABCC6 (ATP binding cassette subfamily C member 6): PMID 21531766
- ASXL1 (ASXL transcriptional regulator 1): PMID 22542624
- DKK1 (dickkopf Wnt signaling pathway inhibitor 1): PMID 22015605
- FGF4 (fibroblast growth factor 4): PMID 10801796
- ITGA6 (integrin subunit alpha 6): PMID 22311737
- LHX3 (LIM homeobox 3): PMID 18407919
- MMP3 (matrix metallopeptidase 3): PMID 22184093
- NTRK3 (neurotrophic receptor tyrosine kinase 3): PMID 22265740
- PGA5 (pepsinogen A5): PMID 17136346
- VIM (vimentin): PMID 20739473

Repressed targets (7):
- BMP4 (bone morphogenetic protein 4): PMID 24477565
- ISL1 (ISL LIM homeobox 1): PMID 20739473
- MKI67 (marker of proliferation Ki-67): PMID 20739473
- PLAC1 (placenta associated 1): PMID 21304604
- POU4F2 (POU class 4 homeobox 2): PMID 20739473
- RHO (rhodopsin): PMID 20739473
- TUBB3 (tubulin beta 3 class III): PMID 20739473

Targets reported both ways (1):
- PAX6 (paired box 6): PMID 20739473

Targets, direction not stated (3):
- CCND1 (cyclin D1): PMID 18456656
- L1TD1 (LINE1 type transposase domain containing 1): PMID 22162396
- SEMA6A (semaphorin 6A): PMID 17671748
